Reaction: 2-cis-(+)-abscisate (MNXM725931) + 2 an oxidized flavin (MNXM729100) + 3 H2O (WATER) = 2 a reduced flavin (MNXM728238) + 2 O2 (MNXM735438) + abscisic alcohol (MNXM739535)
Not balanced or not checked.

The same reaction in each source database:
- MetaCyc: cis-abscisic alcohol + 2 a reduced [NADPH-hemoprotein reductase] + 2 dioxygen => 2-cis-abscisate + 2 an oxidized [NADPH-hemoprotein reductase] + 3 H2O + H+

Names: cis-abscisic alcohol monooxygenase
EC numbers: 1.14.14
Source identifiers: MetaCyc RXN4FS-22
MetaNetX MNXR123659
